Curated chemical-gene interactions, Comparative Toxicogenomics Database
Organism: Pusa sibirica

The compound results in increased expression of mRNA:
- AHR (PMID 16111922)

Compound: 1,2,3,7,8-pentachlorodibenzo-p-dioxin (MeSH C051452)
